EIF4B: pathway-derived functional interactions
Reactome functional interaction network. Organism: Homo sapiens.

- EIF4B acts on and is acted on by [activation, catalysis, same complex, shared input] EIF4A1.
- EIF4B is acted on by [activation, catalysis] RPS6KB1.
- EIF4B is acted on by [activation, shared input] EIF5.
- EIF4B is acted on by [catalysis, same complex, shared input] CNOT1, CNOT10, CNOT11, CNOT2, CNOT3, CNOT4, CNOT6, CNOT6L, CNOT7, CNOT9, EIF4A2, TNKS1BP1.
- EIF4B is acted on by [catalysis] CNOT8, PAN2, PAN3, PARN, TUT4, TUT7.
- EIF4B is functionally linked, without direction, to [same complex, shared input] BTG4, DIS3L2, EIF1AX, EIF2S1, EIF2S2, EIF2S3, EIF3A, EIF3B, EIF3C, EIF3D, EIF3E, EIF3F, EIF3G, EIF3H, EIF3I, EIF3J, EIF3K, EIF3L, EIF3M, EIF4E, EIF4G1, EIF4H, FAU, PABPC1, PABPN1, PABPN1L, RPL13A, RPS10, RPS11, RPS12, RPS13, RPS14, RPS15, RPS15A, RPS16, RPS17, RPS18, RPS19, RPS2, RPS20, RPS21, RPS23, RPS24, RPS25, RPS26, RPS27, RPS27A, RPS28, RPS29, RPS3, RPS3A, RPS4X, RPS4Y1, RPS5, RPS6, RPS7, RPS8, RPS9, RPSA.
- EIF4B is functionally linked, without direction, to [same complex] EIF4A3, PAIP1.